Organism: Streptococcus pneumoniae (strain CGSP14)

Sub-pathway: AMP from ADP
Step 1 of 1: Adenylate kinase, gene adk (SPCG_0239), UniProt B2IS63, EC 2.7.4.3
  AMP + ATP = 2 ADP [RHEA:12973]
  Location: Cytoplasm
  Function: Catalyzes the reversible transfer of the terminal phosphate group between ATP and AMP. Plays an important role in cellular energy homeostasis and in adenine nucleotide metabolism.
  Evidence for the pathway: by sequence model

Pathway: AMP biosynthesis via salvage pathway (purine metabolism) in Streptococcus pneumoniae (strain CGSP14).
